Organism: Magnetococcus marinus (strain ATCC BAA-1437 / JCM 17883 / MC-1)

Sub-pathway: riboflavin from 2-hydroxy-3-oxobutyl phosphate and 5-amino-6-(D-ribitylamino)uracil
Step 1 of 2: 6,7-dimethyl-8-ribityllumazine synthase, gene ribH (Mmc1_0165), UniProt A0L3Z9, EC 2.5.1.78
  (2S)-2-hydroxy-3-oxobutyl phosphate + 5-amino-6-(D-ribitylamino)uracil = 6,7-dimethyl-8-(1-D-ribityl)lumazine + phosphate + 2 H2O + H(+) [RHEA:26152]
  Evidence for the pathway: by sequence model

Pathway: riboflavin biosynthesis (cofactor biosynthesis) in Magnetococcus marinus (strain ATCC BAA-1437 / JCM 17883 / MC-1).
